Organism: Mus musculus

Receptors in cell-cell communication lists:
Ifnar1 (Interferon alpha/beta receptor 1): listed by Baccin 2020; Cytokine; secreted ligand; curators' verdict: not expressed
Ifnar2 (Interferon alpha/beta receptor 2): listed by Baccin 2020; Cytokine; secreted ligand; curators' verdict: not expressed; PMID 11278538

Ligand: Gm13271